Curated chemical-gene interactions, Comparative Toxicogenomics Database (part 8 of 8)
Organism: Homo sapiens

- [Estradiol co-treated with the compound] results in decreased expression of TNFAIP8 mRNA (PMID 20660070)
- [Estradiol co-treated with the compound] results in decreased expression of TNFRSF11A mRNA (PMID 20660070)
- 4-(2-aminoethyl)benzenesulfonylfluoride inhibits the reaction [[Estradiol co-treated with the compound] results in decreased expression of TNFRSF11B mRNA] (PMID 20660070)
- [Estradiol co-treated with the compound] results in decreased expression of TNFRSF11B mRNA (PMID 20660070)
- N-(2(R)-2-(hydroxamidocarbonylmethyl)-4-methylpentanoyl)-L-tryptophan methylamide inhibits the reaction [[Estradiol co-treated with the compound] results in decreased expression of TNFRSF11B mRNA] (PMID 20660070)
- [the compound co-treated with Estradiol] results in decreased expression of TNFRSF11B mRNA (PMID 17404688)
- SB 203580 promotes the reaction [[Estradiol co-treated with the compound] results in decreased expression of TNFRSF11B mRNA] (PMID 20660070)
- [Estradiol co-treated with the compound] results in decreased expression of TNFRSF19 mRNA (PMID 20660070)
- [Estradiol co-treated with the compound] results in decreased expression of TNFRSF1B mRNA (PMID 20660070)
- [Estradiol co-treated with the compound] results in decreased expression of TNFRSF21 mRNA (PMID 20660070)
- [the compound co-treated with Estradiol] results in decreased expression of TNFRSF21 mRNA (PMID 17404688)
- [the compound co-treated with Estradiol] results in decreased expression of TNFRSF4 mRNA (PMID 17404688, 18692832)
- [Estradiol co-treated with the compound] results in decreased expression of TNFSF10 mRNA (PMID 20660070)
- [Estradiol co-treated with the compound] results in increased expression of TOB2 mRNA (PMID 21453500)
- [Estradiol co-treated with the compound] results in decreased expression of TOX3 mRNA (PMID 20660070)
- bisphenol A inhibits the reaction [the compound results in increased expression of TP53 mRNA] (PMID 37009741)
- TP53 protein affects the reaction [the compound results in increased expression of TRIM22 mRNA] (PMID 37009741)
- TP53 protein results in increased susceptibility to the compound (PMID 14529565)
- [Estradiol co-treated with the compound] results in increased expression of TPD52L1 mRNA (PMID 20660070)
- [Estradiol co-treated with the compound] results in decreased expression of TRBC1 mRNA (PMID 20660070)
- [Estradiol co-treated with the compound] results in decreased expression of TRERF1 mRNA (PMID 20660070)
- [Estradiol co-treated with the compound] results in decreased expression of TRIB2 mRNA (PMID 20660070)
- [the compound co-treated with Estradiol] results in decreased expression of TRIB2 mRNA (PMID 17404688)
- bisphenol A inhibits the reaction [the compound results in increased expression of TRIM22 mRNA] (PMID 37009741)
- Mifepristone inhibits the reaction [the compound results in increased expression of TRIM22 mRNA] (PMID 37009741)
- [Estradiol co-treated with the compound] results in decreased expression of TRPC6 mRNA (PMID 20660070)
- [Estradiol co-treated with the compound] results in increased expression of TSC22D3 mRNA (PMID 20660070)
- [the compound co-treated with Estradiol] results in increased expression of TSC22D3 mRNA (PMID 17404688)
- [Estradiol co-treated with the compound] results in decreased expression of TSPAN11 mRNA (PMID 20660070)
- [Estradiol co-treated with the compound] results in decreased expression of TSPAN12 mRNA (PMID 20660070)
- [Estradiol co-treated with the compound] results in increased expression of TUBB2A mRNA (PMID 20660070)
- [Estradiol co-treated with the compound] results in decreased expression of TUBB2B mRNA (PMID 20660070)
- [the compound co-treated with Estradiol] results in decreased expression of TWIST1 mRNA (PMID 17404688, 18692832)
- [Estradiol co-treated with the compound] results in decreased expression of UBASH3B mRNA (PMID 20660070)
- [the compound co-treated with Estradiol] results in decreased expression of UBD mRNA (PMID 17404688)
- [Estradiol co-treated with the compound] results in decreased expression of UGCG mRNA (PMID 20660070)
- [Estradiol co-treated with the compound] results in decreased expression of UPP1 mRNA (PMID 20660070)
- [Estradiol co-treated with the compound] results in decreased expression of VASH1 mRNA (PMID 20660070)
- Mifepristone inhibits the reaction [the compound inhibits the reaction [Lipopolysaccharides results in increased expression of VCAM1 protein]] (PMID 15358673)
- Org 31710 inhibits the reaction [the compound inhibits the reaction [Lipopolysaccharides results in increased expression of VCAM1 protein]] (PMID 15358673)
- [the compound co-treated with Estradiol] results in increased expression of VCAM1 mRNA (PMID 18692832)
- the compound inhibits the reaction [Lipopolysaccharides results in increased expression of VCAM1 protein] (PMID 15358673)
- [Estradiol co-treated with the compound] results in decreased expression of VCAN mRNA (PMID 20660070)
- the compound results in increased secretion of [VEGFA protein binds to VEGFA protein] (PMID 16888808)
- [Estradiol co-treated with the compound] results in decreased expression of VIM mRNA (PMID 20660070)
- VIP protein results in increased abundance of the compound (PMID 19926922)
- [Estradiol co-treated with the compound] results in decreased expression of VNN1 mRNA (PMID 20660070)
- [the compound co-treated with Estradiol] results in decreased expression of VSTM4 mRNA (PMID 17404688)
- [the compound co-treated with Estradiol] results in increased expression of VTN mRNA (PMID 20226447)
- [the compound co-treated with Estradiol] results in increased expression of VWF mRNA (PMID 18692832)
- [the compound co-treated with Estradiol] results in increased expression of WAS mRNA (PMID 18692832)
- [Estradiol co-treated with the compound] results in increased expression of WASHC2A mRNA (PMID 20660070)
- [Estradiol co-treated with the compound] results in increased expression of WDR4 mRNA (PMID 21453500)
- [Estradiol co-treated with the compound] results in decreased expression of WDR72 mRNA (PMID 20660070)
- WDR91 gene SNP affects the susceptibility to the compound (PMID 25622337)
- [Estradiol co-treated with the compound] results in decreased expression of WFDC2 mRNA (PMID 20660070)
- [Estradiol co-treated with the compound] results in decreased expression of WLS mRNA (PMID 20660070)
- perfluorooctanoic acid inhibits the reaction [the compound affects the expression of WNT11 mRNA] (PMID 31896193)
- the compound inhibits the reaction [perfluorooctanoic acid inhibits the reaction [the compound affects the expression of WNT11 mRNA]] (PMID 31896193)
- [Estradiol co-treated with the compound] results in decreased expression of WNT16 mRNA (PMID 20660070)
- [the compound co-treated with 8-Bromo Cyclic Adenosine Monophosphate co-treated with Estradiol] results in increased expression of WNT4 mRNA (PMID 23275455)
- [Estradiol co-treated with the compound] results in decreased expression of WNT5A mRNA (PMID 20660070)
- [Estradiol co-treated with the compound] results in decreased expression of WNT5B mRNA (PMID 20660070)
- [the compound co-treated with Estradiol] results in decreased expression of XCL1 mRNA (PMID 17404688)
- [the compound co-treated with Estradiol] results in decreased expression of XCL2 mRNA (PMID 17404688)
- [Estradiol co-treated with the compound] results in increased expression of XDH mRNA (PMID 20660070)
- [the compound co-treated with Estradiol] results in decreased expression of ZBED2 mRNA (PMID 17404688)
- [the compound co-treated with Estradiol] results in increased expression of ZBTB16 mRNA (PMID 17404688)
- [the compound co-treated with Estradiol] results in decreased expression of ZCCHC14 mRNA (PMID 17404688)
- [Estradiol co-treated with the compound] results in decreased expression of ZCCHC18 mRNA (PMID 20660070)
- [Estradiol co-treated with the compound] results in decreased expression of ZMIZ2 mRNA (PMID 20660070)
- [Estradiol co-treated with the compound] results in decreased expression of ZNF300 mRNA (PMID 20660070)
- [the compound co-treated with Estradiol] results in decreased expression of ZNF426 mRNA (PMID 17404688)
- [the compound co-treated with Estradiol] results in decreased expression of ZNF428 mRNA (PMID 17404688)
- [the compound co-treated with 8-Bromo Cyclic Adenosine Monophosphate co-treated with Estradiol] results in increased expression of ZNF486 mRNA (PMID 23275455)
- [the compound co-treated with Estradiol] affects the expression of ZNF652 mRNA (PMID 17404688)
- [Estradiol co-treated with the compound] results in decreased expression of ZNF711 mRNA (PMID 20660070)

Effects on cell and tissue processes:
- the compound results in increased acrosome reaction, in Spermatozoa (PMID 32508751)
- bisphenol A inhibits the reaction [the compound results in increased apoptotic process], in MCF-7 Cells (PMID 37009741)
- Lead inhibits the reaction [[the compound co-treated with Estrogens] results in increased apoptotic process], in Endometrium, Stromal Cells, Cells, Cultured (PMID 32004626)
- Mifepristone inhibits the reaction [the compound results in increased apoptotic process], in MCF-7 Cells (PMID 37009741)
- PGR protein affects the reaction [the compound results in increased apoptotic process], in MCF-7 Cells (PMID 37009741)
- [the compound co-treated with Estrogens] results in increased apoptotic process, in Endometrium, Stromal Cells, Cells, Cultured (PMID 32004626)
- the compound results in increased apoptotic process, in MCF-7 Cells (PMID 37009741)
- TRIM22 protein affects the reaction [the compound results in increased apoptotic process], in MCF-7 Cells (PMID 37009741)
- [Fluconazole affects C21-steroid hormone metabolic process] which results in decreased abundance of the compound, in Adrenal Cortex, Cell Line, Tumor (PMID 23038793)
- [Fluconazole affects C21-steroid hormone metabolic process] which results in increased abundance of the compound, in Adrenal Cortex, Cell Line (PMID 23038793)
- [Ketoconazole affects C21-steroid hormone metabolic process] which results in increased abundance of the compound, in Adrenal Cortex, Cell Line (PMID 23038793)
- [Ketoconazole affects C21-steroid hormone metabolic process] which results in increased abundance of the compound, in Adrenal Cortex, Cell Line, Tumor (PMID 23038793)
- the compound results in increased cell migration, in Endometrium, Stromal Cells, Cells, Cultured (PMID 26604029)
- Copper promotes the reaction [[the compound co-treated with Estrogens] results in decreased cell population proliferation], in Endometrium, Stromal Cells, Cells, Cultured (PMID 32004626)
- Copper promotes the reaction [[[the compound co-treated with Estrogens] results in decreased cell population proliferation] which results in decreased expression of MKI67 protein], in Endometrium, Stromal Cells, Cells, Cultured (PMID 32004626)
- fenvalerate inhibits the reaction [the compound results in increased cell population proliferation], in Breast, Epithelial Cells, Cell Line, Tumor (PMID 16326432)
- Lead inhibits the reaction [[the compound co-treated with Estrogens] results in decreased cell population proliferation], in Endometrium, Stromal Cells, Cells, Cultured (PMID 32004626)
- Lead inhibits the reaction [[[the compound co-treated with Estrogens] results in decreased cell population proliferation] which results in decreased expression of MKI67 protein], in Endometrium, Stromal Cells, Cells, Cultured (PMID 32004626)
- Mifepristone inhibits the reaction [the compound results in increased cell population proliferation], in Breast, Epithelial Cells, Cell Line, Tumor (PMID 16326432)
- Permethrin inhibits the reaction [the compound results in increased cell population proliferation], in Breast, Epithelial Cells, Cell Line, Tumor (PMID 16326432)
- [the compound co-treated with Estrogens] results in decreased cell population proliferation, in Endometrium, Stromal Cells, Cells, Cultured (PMID 32004626)
- [[the compound co-treated with Estrogens] results in decreased cell population proliferation] which results in decreased expression of MKI67 protein, in Endometrium, Stromal Cells, Cells, Cultured (PMID 32004626)
- the compound results in decreased cell population proliferation, in Ovary, Cell Line, Tumor (PMID 16525653)
- the compound results in increased cell population proliferation, in Ovary, Cell Line, Tumor (PMID 16525653)
- the compound results in increased cell population proliferation, in Breast, Epithelial Cells, Cell Line, Tumor (PMID 16326432)
- 1,1-bis(4-hydroxyphenyl)-2,2-dichloroethylene inhibits the reaction [[the compound affects cellular calcium ion homeostasis] which results in increased import of Calcium], in Spermatozoa, Intracellular Space (PMID 32508751)
- bisphenol A diglycidyl ether inhibits the reaction [[the compound affects cellular calcium ion homeostasis] which results in increased import of Calcium], in Spermatozoa, Intracellular Space (PMID 32508751)
- bisphenol AF inhibits the reaction [[the compound affects cellular calcium ion homeostasis] which results in increased import of Calcium], in Spermatozoa, Intracellular Space (PMID 32508751)
- bisphenol B inhibits the reaction [[the compound affects cellular calcium ion homeostasis] which results in increased import of Calcium], in Spermatozoa, Intracellular Space (PMID 32508751)
- the compound affects cellular calcium ion homeostasis, in Spermatozoa, Intracellular Space (PMID 32508751)
- [the compound affects cellular calcium ion homeostasis] which results in increased import of Calcium, in Spermatozoa, Intracellular Space (PMID 32508751)
- RU 1968 inhibits the reaction [[the compound affects cellular calcium ion homeostasis] which results in increased import of Calcium], in Spermatozoa, Intracellular Space (PMID 32508751)
- bisphenol A inhibits the reaction [the compound results in decreased cellular metabolic process], in MCF-7 Cells (PMID 37009741)
- Mifepristone inhibits the reaction [the compound results in decreased cellular metabolic process], in MCF-7 Cells (PMID 37009741)
- PGR protein affects the reaction [the compound results in decreased cellular metabolic process], in MCF-7 Cells (PMID 37009741)
- the compound results in decreased cellular metabolic process, in MCF-7 Cells (PMID 37009741)
- TRIM22 protein affects the reaction [the compound results in decreased cellular metabolic process], in MCF-7 Cells (PMID 37009741)
- Copper inhibits the reaction [[the compound co-treated with Estrogens] results in increased decidualization], in Endometrium, Stromal Cells, Cells, Cultured (PMID 32004626)
- [Copper inhibits the reaction [[the compound co-treated with Estrogens] results in increased decidualization]] which results in decreased expression of ESR1 mRNA, in Endometrium, Stromal Cells, Cells, Cultured (PMID 32004626)
- Copper inhibits the reaction [[[the compound co-treated with Estrogens] results in increased decidualization] which results in increased secretion of PRL protein], in Endometrium, Stromal Cells, Cells, Cultured (PMID 32004626)
- [Cyclic AMP co-treated with Estradiol co-treated with the compound] results in increased decidualization, in Endometrium, Stromal Cells, Cells, Cultured (PMID 32446389)
- Lead inhibits the reaction [[the compound co-treated with Estrogens] results in increased decidualization], in Endometrium, Stromal Cells, Cells, Cultured (PMID 32004626)
- Lead inhibits the reaction [[[the compound co-treated with Estrogens] results in increased decidualization] which results in increased secretion of PRL protein], in Endometrium, Stromal Cells, Cells, Cultured (PMID 32004626)
- [the compound co-treated with Estrogens] results in increased decidualization, in Endometrium, Stromal Cells, Cells, Cultured (PMID 32004626)
- [[the compound co-treated with Estrogens] results in increased decidualization] which results in decreased expression of HOXA10 mRNA, in Endometrium, Stromal Cells, Cells, Cultured (PMID 32004626)
- [[the compound co-treated with Estrogens] results in increased decidualization] which results in increased secretion of PRL protein, in Endometrium, Stromal Cells, Cells, Cultured (PMID 32004626)
- the compound results in increased decidualization, in Endometrium, Stromal Cells, Cells, Cultured (PMID 26604029)
- the compound results in decreased glycolytic process, in Placenta (PMID 6458952)
- the compound results in decreased mitotic cell cycle, in Breast, Cell Line, Tumor (PMID 3166028)
- the compound promotes the reaction [ADIPOQ protein results in increased negative regulation of cell population proliferation], in Ovary, Cell Line, Tumor (PMID 29603059)
- [[Ketoconazole results in decreased activity of CYP17A1 protein] which results in increased negative regulation of oxidoreductase activity] which results in decreased hydroxylation of the compound, in Adrenal Cortex, Cell Line, Tumor (PMID 31330226)
- [[Miconazole results in decreased activity of CYP17A1 protein] which results in increased negative regulation of oxidoreductase activity] which results in decreased hydroxylation of the compound, in Adrenal Cortex, Cell Line, Tumor (PMID 31330226)
- [monoethyl phthalate affects negative regulation of progesterone biosynthetic process] which results in decreased abundance of the compound, in Serum (PMID 25596636)
- [Clotrimazole results in increased negative regulation of steroid hormone biosynthetic process] which results in decreased abundance of the compound, in Adrenal Cortex, Cell Line, Tumor (PMID 31330226)
- [Duloxetine Hydrochloride results in increased negative regulation of steroid hormone biosynthetic process] which results in increased abundance of the compound, in Adrenal Cortex, Cell Line, Tumor (PMID 29100959)
- [Tramadol results in increased negative regulation of steroid hormone biosynthetic process] which results in decreased abundance of the compound, in Adrenal Cortex, Cell Line, Tumor (PMID 29100959)
- the compound inhibits the reaction [Cisplatin results in increased positive regulation of apoptotic process], in Lung, Cell Line, Tumor (PMID 23482746)
- the compound results in increased positive regulation of flagellated sperm motility, in Spermatozoa (PMID 30009954)
- [[Fluconazole affects the activity of CYP17A1 protein] which results in increased positive regulation of oxidoreductase activity] which results in increased hydroxylation of the compound, in Adrenal Cortex, Cell Line, Tumor (PMID 31330226)
- [[IMOL S-140 co-treated with triphenyl phosphate co-treated with tris(chloroethyl)phosphate co-treated with diphenylcresyl phosphate co-treated with tert-butylphenyl diphenyl phosphate co-treated with tri-xylenyl phosphate] results in increased positive regulation of progesterone secretion] which results in increased secretion of the compound, in Granulosa Cells, Cell Line, Tumor, Lipid Droplets (PMID 38603619)
- [Organophosphates results in increased positive regulation of progesterone secretion] which results in increased secretion of the compound, in Granulosa Cells, Cell Line, Tumor (PMID 38603619)
- [perfluorooctanoic acid co-treated with perfluorooctane sulfonic acid co-treated with perfluorohexanesulfonic acid] promotes the reaction [[FSHB protein results in increased positive regulation of progesterone secretion] which results in increased secretion of the compound], in Granulosa Cells, Cells, Cultured (PMID 38603627)
- [[perfluorooctanoic acid co-treated with perfluorooctane sulfonic acid co-treated with perfluorohexanesulfonic acid] results in increased positive regulation of progesterone secretion] which results in increased secretion of the compound, in Granulosa Cells, Cells, Cultured (PMID 38603627)
- [[tris(2-butoxyethyl) phosphate co-treated with tri-(2-chloroisopropyl)phosphate co-treated with tris(1,3-dichloro-2-propyl)phosphate co-treated with santicizer 148 co-treated with 2-ethylhexyldiphenylphosphate co-treated with tributyl phosphate] results in increased positive regulation of progesterone secretion] which results in increased abundance of the compound, in Granulosa Cells, Cell Line, Tumor (PMID 38603619)
- [Colforsin results in increased positive regulation of steroid biosynthetic process] which results in increased chemical synthesis of the compound, in Adrenal Glands, Cell Line, Tumor (PMID 30017865)
- [Aminoglutethimide results in decreased progesterone biosynthetic process] which results in decreased abundance of the compound, in Adrenal Cortex, Cell Line, Tumor (PMID 16935330)
- [[Colforsin co-treated with Aminoglutethimide] results in decreased progesterone biosynthetic process] which results in decreased abundance of the compound, in Adrenal Cortex, Cell Line, Tumor (PMID 16935330)
- [[Colforsin co-treated with Ketoconazole] results in decreased progesterone biosynthetic process] which results in decreased abundance of the compound, in Adrenal Cortex, Cell Line, Tumor (PMID 16935330)
- [[Colforsin co-treated with Metyrapone] results in decreased progesterone biosynthetic process] which results in decreased abundance of the compound, in Adrenal Cortex, Cell Line, Tumor (PMID 16935330)
- [Ketoconazole results in decreased progesterone biosynthetic process] which results in decreased abundance of the compound, in Adrenal Cortex, Cell Line, Tumor (PMID 16935330)
- Atrazine inhibits the reaction [[FSHB protein affects progesterone metabolic process] which results in increased abundance of the compound], in Cumulus Cells, Cells, Cultured (PMID 28859905)
- [[bisphenol A co-treated with 2,4,5,2',4',5'-hexachlorobiphenyl co-treated with Benzo(a)pyrene co-treated with perfluorooctane sulfonic acid] affects progesterone metabolic process] which results in increased abundance of the compound, in Granulosa Cells, Cell Line (PMID 34929288)
- [Colforsin affects progesterone metabolic process] which results in increased abundance of the compound, in Granulosa Cells, Cell Line (PMID 34929288)
- [Copper affects progesterone metabolic process] which results in decreased abundance of the compound, in Granulosa Cells, Cells, Cultured (PMID 34871762)
- [FSHB protein affects progesterone metabolic process] which results in increased abundance of the compound, in Cumulus Cells, Cells, Cultured (PMID 28859905)
- [Phthalic Acids affects progesterone metabolic process] which affects the abundance of the compound, in Serum (PMID 34987188)
- [3,3'-dimethylbisphenol A affects progesterone secretion] which results in decreased secretion of the compound, in Trophoblasts, Cell Line, Tumor (PMID 39313105)
- [bisphenol A affects progesterone secretion] which results in decreased secretion of the compound, in Granulosa Cells, Cell Line, Tumor (PMID 33258555)
- [bisphenol A affects progesterone secretion] which results in decreased secretion of the compound, in Granulosa Cells, Cells, Cultured (PMID 37182577)
- [bisphenol AF affects progesterone secretion] which results in decreased secretion of the compound, in Granulosa Cells, Cells, Cultured (PMID 37182577)
- [bisphenol B affects progesterone secretion] which results in increased secretion of the compound, in Granulosa Cells, Cells, Cultured (PMID 37182577)
- [bisphenol E affects progesterone secretion] which results in decreased secretion of the compound, in Granulosa Cells, Cells, Cultured (PMID 37182577)
- [bisphenol F affects progesterone secretion] which results in decreased secretion of the compound, in Granulosa Cells, Cells, Cultured (PMID 37182577)
- [bisphenol S affects progesterone secretion] which results in decreased secretion of the compound, in Granulosa Cells, Cells, Cultured (PMID 37182577)
- [bisphenol Z affects progesterone secretion] which results in decreased secretion of the compound, in Trophoblasts, Cell Line, Tumor (PMID 39313105)
- [Copper results in increased progesterone secretion] which results in increased secretion of and results in increased abundance of the compound, in Follicular Fluid (PMID 30641075)
- [fluorene-9-bisphenol affects progesterone secretion] which results in decreased secretion of the compound, in Trophoblasts, Cell Line, Tumor (PMID 39313105)
- [[perfluorooctanoic acid co-treated with perfluorooctane sulfonic acid co-treated with Dichlorodiphenyl Dichloroethylene co-treated with 2,4,5,2',4',5'-hexachlorobiphenyl co-treated with Hexachlorobenzene] affects progesterone secretion] which results in increased secretion of the compound, in Granulosa Cells, Cell Line, Transformed (PMID 34311058)
- [[Phthalic Acids results in increased abundance of mono(carboxy-isooctyl)phthalate] which results in decreased progesterone secretion] which results in decreased secretion of the compound, in Serum (PMID 31093596)
- [[[Polystyrenes results in increased abundance of Microplastics] which affects steroid metabolic process] which results in increased progesterone secretion] which results in increased secretion of the compound, in Adrenal Glands, Cell Line, Tumor (PMID 39243830)
- [[Polystyrenes results in increased abundance of Microplastics] which results in increased progesterone secretion] which results in increased secretion of the compound, in Adrenal Glands, Cell Line, Tumor (PMID 39243830)
- [Fluconazole affects regulation of steroid hormone biosynthetic process] which results in increased abundance of the compound, in Adrenal Cortex, Cell Line, Tumor (PMID 31330226)
- [Ketoconazole affects regulation of steroid hormone biosynthetic process] which results in increased abundance of the compound, in Adrenal Cortex, Cell Line, Tumor (PMID 31330226)
- [Miconazole affects regulation of steroid hormone biosynthetic process] which results in increased abundance of the compound, in Adrenal Cortex, Cell Line, Tumor (PMID 31330226)
- [the compound results in increased sperm motility] which results in increased sperm entry, in Spermatozoa (PMID 32508751)
- the compound results in increased sperm motility, in Spermatozoa (PMID 32508751)
- [Atorvastatin results in decreased steroid biosynthetic process] which results in decreased abundance of the compound, in Adrenal Cortex, Cell Line, Tumor (PMID 29574565)
- [Promethazine affects steroid biosynthetic process] which results in decreased chemical synthesis of the compound, in Adrenal Cortex, Cell Line, Tumor (PMID 29409762)
- [decamethrin affects steroid metabolic process] which results in increased abundance of the compound, in Adrenal Cortex, Cell Line, Tumor (PMID 38176580)
- [Ketoconazole affects steroid metabolic process] which results in decreased secretion of the compound, in Ovarian Follicle, Cells, Cultured (PMID 36621641)
- [[Polystyrenes results in increased abundance of Microplastics] which affects steroid metabolic process] which results in increased secretion of the compound, in Adrenal Glands, Cell Line, Tumor (PMID 39243830)

Compound: Progesterone (MeSH D011374)
